Candidate Homo sapiens genes, from OCR of the figure and alias matching: CHKA, CSNK2A1, CSNK2A2, CSNK2B, EPRS1, MT2A, MTNR1B, TMPRSS6, F8, F9, SMOX, PAOX, IK, DYRK3, POR, VDAC2

Caption: Chl metabolic pathway and heatmap of expression levels of Chl metabolism related genes identified in DEGs. (A) Chlorophyll Biosynthesis; (B) Chlorophyll Cycle; (C) Chlorophyll Degradation. Blue and red represent low and high expression, respectively. The different vertical columns represent different treatments, from left to right: CK1, MT1, CK2, and MT2.
Paper: Exogenous Melatonin Enhances Photosynthetic Capacity and Related Gene Expression in A Dose-Dependent Manner in the Tea Plant (Camellia sinensis (L.) Kuntze). Ni Yang, et al. Int J Mol Sci. 2022 Jun;23(12):6694. PMC9223723, F7
Pathway figure: Exogenous Melatonin Enhances Photosynthetic Capacity and Related Gene Expression in A Dose-Dependent Manner in the Tea Plant (Camellia sinensis (L.) Kuntze)
